# 3-Oxopimeloyl-CoA
KEGG compound C06715
Also called: 3-Ketopimelyl-CoA

Properties
- Formula: C28H44N7O20P3S
- Exact mass: 923.1575
- Mol weight: 923.67

Reactions
- 3-Hydroxypimeloyl-CoA + NAD+ <=> 3-Oxopimeloyl-CoA + NADH + H+ (R05305, EC 1.1.1.259, 1.1.1.35)
- 3-Oxopimeloyl-CoA + CoA <=> Glutaryl-CoA + Acetyl-CoA (R05586, EC 2.3.1.16)

Pathways
- Benzoate degradation (map00362)
- Metabolic pathways (map01100)
- Microbial metabolism in diverse environments (map01120)

Classification
- Lipids > FA  Fatty acyls > FA07 Fatty esters > FA0705 Fatty acyl CoAs

Cross-references
- PubChem: 8939
- ChEBI: 15492
- LIPIDMAPS: LMFA07050251
- J-GLOBAL: J2.763.627F
